Text mining of the figure suggests these Homo sapiens genes: CYP1A1, CYP3A4, COMT, CYP1B1

Caption: Metabolic pathway of estradiol
Paper: Endogenous estrogen metabolites as oxidative stress mediators and endometrial cancer biomarkers. Katarzyna Bukato, et al. Cell Commun Signal. 2024;22(NA). PMC10985914, F2
Pathway figure: Endogenous estrogen metabolites as oxidative stress mediators and endometrial cancer biomarkers
